Toll-like receptors in kidney disease
Toll-like receptors in kidney disease. Kelly D. Smith. Curr Opin Nephrol Hypertens. ;18(3):189-196. PMC2896868, Figure 2

Toll-like receptors (TLRs) signal through proximal adaptors. TLR2 (+1 or 6), TLR4, TLR5, TLR7, TLR8, and TLR9 signal through MyD88 and the interleukin-1 receptor-associated kinase (IRAK) complex to activate nuclear factor-κB (NF-κB) and mitogen-activated protein (MAP) kinase pathways, leading to the expression of a broad set of genes involved in inflammatory responses. For TLR2 and TLR4, the Toll-interleukin-1 receptor (TIR) domain-containing adapter protein (TIRAP) is required for efficient and complete activation of this MyD88-dependent pathway. TLR7, TLR8, and TLR9 also activate IRF7 in a MyD88-dependent fashion leading to the expression of interferon-β(IFN-β) and type I IFN-associated genes. TLR3 signals through TIR domain-containing adapter-inducing IFN-β (TRIF), which activates the type I IFN response through IRF3 and also can activate NF-κB and MAP kinase pathways through receptor-interacting protein 1 (RIP1). TLR4 also engages the TRIF pathway and this is facilitated by TRIF-related adaptor molecule (TRAM). The TLRs that can activate type I IFN responses are shaded gray. Several negative regulator of TLR signaling are shown in black. Single Ig interleukin-1 receptor-related molecule (SIGIRR) is a TIR domain containing cell surface molecule that is believed to compete with TLRs for MyD88. IRAKM inhibits activation of the IRAK complex. TNFAIP3 inactivates TRAF6, blocking activation of NF-κB and MAP kinases. Activating transcription factor 3 (ATF3) binds to the promoters of some TLR-regulated genes and alters chromatin structure to affect gene expression.

Text mining of the figure suggests these Homo sapiens genes: LBP, CD14, TLR4, TLR7, TLR9, TLR8, TLR5, TLR3, TLR1, TLR6, TLR2, TIRAP, SIGIRR, TRAF3, MYD88, IRF7, IRAK4, TBK1, TNFAIP3, TRAF6, TAB1, IRF3, TAB2, RELA, ATF3
